Cds2: innate immunity interactions
Curated in InnateDB. Organism: Mus musculus.

Stat4 interacts with Cds2 (transcriptional regulation; Cds2 dna). chromatin immunoprecipitation array, CD4-positive helper T cell, PMID 19710469